K-252c (cpd23088) in ModelSEED biochemistry

formula C20H13N3O, charge 0, mass 311.0; SMILES O=C1NCc2c1c1c3ccccc3[nH]c1c1[nH]c3ccccc3c21; InChIKey MEXUTNIFSHFQRG-UHFFFAOYSA-N

Synonyms: K252c; staurosporine aglycone

MetaCyc CPD-11789

Formed in:
- 3 NADH + 2 O2 + 3 H+ + chromopyrrolate => 3 H2O + 3 NAD + 2 CO2 + K-252c (rxn21220)
- 2 NADH + 2 O2 + 4 H+ + chromopyrrolate => 3 H2O + 2 NAD + 2 CO2 + K-252c (rxn48222)
Consumed in:
- dTDP-rhamnose + K-252c <=> H+ + dTDP + K-252d (rxn21221)
- K-252c + TDP-2-deoxy-5-keto-dihydrostreptose <=> H+ + dTDP + 2-deoxy-5-keto-dihydrostreptosyl-K252c (rxn21222)
- dTDP-L-ristosamine + K-252c <=> H+ + dTDP + holyrine A (rxn21228)